Prkab2, protein kinase, AMP-activated, beta 2 non-catalytic subunit (Mus musculus)
============================================================

Lipid-related gene in the LIPID MAPS Proteome Database (LMP000595). Gene ID 108097. UniProt Q6PAM0.

Synonyms: 5730553K21Rik; AW049591; BB124140
Alternate names: 5'-AMP-activated protein kinase subunit beta-2;,AMPK subunit beta-2
Map Location: 3 F2.2 3
Function: Non-catalytic subunit of AMP-activated protein kinase (AMPK), an energy sensor protein kinase that plays a key role in regulating cellular energy metabolism. In response to reduction of intracellular ATP levels, AMPK activates energy-producing pathways and inhibits energy-consuming processes: inhibits protein, carbohydrate and lipid biosynthesis, as well as cell growth and proliferation. AMPK acts via direct phosphorylation of metabolic enzymes, and by longer-term effects via phosphorylation of transcription regulators. Also acts as a regulator of cellular polarity by remodeling the actin cytoskeleton; probably by indirectly activating myosin. Beta non-catalytic subunit acts as a scaffold on which the AMPK complex assembles, via its C-terminus that bridges alpha (PRKAA1 or PRKAA2) and gamma subunits (PRKAG1, PRKAG2 or PRKAG3) (By similarity). {ECO:0000250}.
Ptm: Phosphorylated when associated with the catalytic subunit (PRKAA1 or PRKAA2). Phosphorylated by ULK1 and ULK2; leading to negatively regulate AMPK activity and suggesting the existence of a regulatory feedback loop between ULK1, ULK2 and AMPK. {ECO:0000269 PubMed:21460634}.
Similarity: Belongs to the 5'-AMP-activated protein kinase beta subunit family. {ECO:0000305}.
Subunit: AMPK is a heterotrimer of an alpha catalytic subunit (PRKAA1 or PRKAA2), a beta (PRKAB1 or PRKAB2) and a gamma non- catalytic subunits (PRKAG1, PRKAG2 or PRKAG3). {ECO:0000250}.
KEGG pathways: AMPK signaling pathway; FoxO signaling pathway; Non-alcoholic fatty liver disease (NAFLD); Oxytocin signaling pathway
GO function: AMP-activated protein kinase activity (TAS)
GO process: fatty acid biosynthetic process (IEA)
GO component: AMP-activated protein kinase complex (ISS); cytosol (TAS)
Domains: Association with the SNF1 complex (ASC) domain; Immunoglobulin E-set